SPN (Homo sapiens): relations recorded in Comparative Toxicogenomics Database
Pathway Commons computed the links between genes from records about chemicals. Many just mean that two genes share a chemical or a treatment in the cited papers.

SPN has its expression controlled by ETV2; GATA2.
SPN is affected by 17beta-estradiol [PMID 18692832]; 2-palmitoylglycerol [PMID 37199045]; 5-fluorouracil [PMID 31404653]; Aflatoxin B2 alpha [PMID 30157460]; S-(1,2-dichlorovinyl)-L-cysteine [PMID 35811015]; Zinc deficiency [PMID 18356318]; benzo[a]pyrene [PMID 27901495, 31404653]; bortezomib [PMID 20977926]; chlorpyrifos [PMID 31404653]; dicrotophos [PMID 28302478]; digitonin [PMID 31404653]; diuron [PMID 35967413]; doxorubicin [PMID 29803840]; gadodiamide [PMID 20959327]; lipopolysaccharide [PMID 35811015]; mercury dichloride [PMID 31404653]; methyl methanesulfonate [PMID 23649840]; nickel atom [PMID 23195993]; paracetamol [PMID 22230336]; progesterone [PMID 18692832]; triclosan [PMID 30510588]; valproic acid [PMID 29154799].